CIAO1 (cytosolic iron-sulfur protein assembly 1)
Signalling relations curated in SPIKE. Organism: Homo sapiens.

- Interacts with: USP11 (Y2H) [PMID 17145710, 17353931]; BAG6 (Y2H) [PMID 17145710, 17353931]; MYO1B (Y2H) [PMID 17145710]; MLF2 (Y2H) [PMID 17145710, 17353931]; NDUFA9 (Y2H) [PMID 17145710, 17353931]; MYO1C (Y2H) [PMID 17145710, 17353931]; MYO1D (Y2H) [PMID 17145710, 17353931]; CDK2AP1 (Y2H) [PMID 17145710]; HDAC2 (Y2H) [PMID 17145710]; HELLS (Y2H) [PMID 17145710, 17353931]; KATNA1 (Y2H) [PMID 17145710]; DDX20 (Y2H) [PMID 17145710, 17353931]; DRC4 (Y2H) [PMID 17145710, 17353931]; CLPX (Y2H) [PMID 17145710]; DNAAF5 (Y2H) [PMID 17145710, 17353931]; CIAO2B (Y2H) [PMID 16189514, 17145710]; MMS19 (Y2H) [PMID 17145710, 17353931]; COPB2 (Y2H) [PMID 17145710]; GTF3C3 (Y2H) [PMID 17145710]; GTF3C5 (Y2H) [PMID 17145710]; HLTF (Y2H) [PMID 17145710, 17353931]; RO60 (Y2H) [PMID 17145710, 17353931]; FILIP1L (IP) [PMID 17353931]; AKAP8L (Y2H) [PMID 17145710, 17353931]; POLR1C (IP) [PMID 17353931]
- Interacts with: NUBP2 (Y2H) [PMID 17145710]; TRIM28 (Y2H) [PMID 17145710, 17353931]; IPO4 (Y2H) [PMID 17145710]; HSPB2 (IP) [PMID 17353931]; HSPB1 (Y2H) [PMID 17145710]; NUP93 (Y2H) [PMID 17145710, 17353931]; MRPL24 (Y2H) [PMID 17145710, 17353931]; DCTN1 (Y2H) [PMID 17145710, 17353931]; BRINP1 (IP) [PMID 17353931]; DPM1 (Y2H) [PMID 17145710]; SNRNP200 (Y2H) [PMID 17145710, 17353931]; MCM5 (Y2H) [PMID 17145710, 17353931]; MCM3 (Y2H) [PMID 17145710, 17353931]; CCDC7 (IP) [PMID 16189514]; RPAP1 (Y2H) [PMID 17145710, 17353931]; GNL3 (Y2H) [PMID 17145710, 17353931]; CIAO2A (Y2H) [PMID 16189514, 17145710]; GOLM1 (IP) [PMID 16169070]; CCAR2 (Y2H) [PMID 17145710, 17353931]; FBL (Y2H) [PMID 17145710]; EIF4G2 (Y2H) [PMID 17145710, 17353931]; DCHS1 (IP) [PMID 17353931]; ACACA (Y2H) [PMID 17145710, 17353931]; CDC45 (Y2H) [PMID 17145710, 17353931]; SLFN11 (Y2H) [PMID 17145710]
- Interacts with: PSMB1 (Y2H) [PMID 17145710, 17353931]